Dok2 (MGI:MGI:1332623)
Organism: Mus musculus
Type: Gene Ontology causal activity model

Annotated activities:
- Dok2 acts causally upstream of or within negative regulation of MAPK cascade [PMID 11470823]
- Dok2 acts causally upstream of or within Ras protein signal transduction [PMID 9697832]
- Dok2 acts causally upstream of or within cell surface receptor protein tyrosine kinase signaling pathway [PMID 9697832]
- Dok2 has protein binding; input Ret [PMID 9697832]
- Dok2 has transmembrane receptor protein tyrosine kinase adaptor activity; input Lyn [PMID 10428862]